Possible Homo sapiens genes, matched automatically to the figure's text: CYP2E1, CD4, AVP, ADH1A, ADH1B, ADH1C, ADH4, ADH5, ADH6, ADH7, ADHFE1, UGP2, SLC35A2, UGT1A, UGT1A1, UGT1A2P, UGT1A3, UGT1A4, UGT1A5, UGT1A6, UGT1A7, UGT1A8, UGT1A9, UGT1A10, UGT1A11P, UGT1A12P, UGT1A13P, UGT2A1, UGT2A2, UGT2A3, UGT2B4, UGT2B7, UGT2B10, UGT2B11, UGT2B15, UGT2B17, UGT2B24P, UGT2B25P, UGT2B26P, UGT2B27P, UGT2B28, UGT2B29P, UGT3A1, UGT3A2, UGT8, CD8A, CD8B, ALDH1A1, ALDH1A2, ALDH1A3, ALDH2, ALDH3A1, ALDH3A2, ALDH3B1, ALDH5A1, ALDH7A1, ALDH9A1

Caption: Oxidative metabolic pathway of TCE (IARC Working Group on the Evaluation of Carcinogenic Risks to Humans ) with slight modifications and the hypothesis of TCE-HS pathogenesis: involvement of CD4+ T cell activation (Li et al. ) and the subsequent activation of CD8+ T cells, anti-CYP2E1 autoantibody generation, and HLA-B*13:01 genetic polymorphism. Thick arrows indicate established paths, and dashed arrows indicate hypothetical paths. TCE trichloroethylene, TCAH trichloroacetaldehyde, TCA trichloroacetic acid, TCEOH trichloroethanol, ADH alcohol dehydrogenase, ALDH aldehyde dehydrogenase, UGT UDP-glucronosyltransferase, HS hypersensitivity syndrome
Paper: Increased serum anti-CYP2E1 IgG autoantibody levels may be involved in the pathogenesis of occupational trichloroethylene hypersensitivity syndrome: a case–control study. Tamie Nakajima, et al. Arch Toxicol. 2022;96(10):2785-2797. PMC9352743, F6
Pathway figure: Increased serum anti-CYP2E1 IgG autoantibody levels may be involved in the pathogenesis of occupational trichloroethylene hypersensitivity syndrome: a case–control study
